Reactions with no subsystem in Papiliotrema laurentii (part 4 of 8)
Subsystem of papla-GEM, a genome-scale metabolic model of Papiliotrema laurentii. It holds 1432 reactions and 325 genes.

- CDP-diacylglycerol (1-18:0, 2-18:1) + glycerol 3-phosphate → 3-(3-sn-phosphatidyl)-sn-glycerol 1-phosphate (1-18:0, 2-18:1) + H+ + CMP in the mitochondrial membrane. phosphatidylglycerolphosphate synthase (1-18:0, 2-18:1), mitochondrial membrane, encoded by PAPLA_03226.
- 3-(3-sn-phosphatidyl)-sn-glycerol 1-phosphate (1-18:0, 2-18:1) + H2O → phosphatidylglycerol (1-18:0, 2-18:1) + phosphate in the mitochondrial membrane. PGP phosphatase (1-18:0, 2-18:1), mitochondrial membrane, encoded by PAPLA_01052.
- phosphatidylglycerol (1-18:0, 2-18:1) + H2O → diglyceride (1-18:0, 2-18:1) + H+ + glycerol 3-phosphate in the mitochondrial membrane. PG phospholipase C (1-18:0, 2-18:1), mitochondrial membrane, encoded by PAPLA_05717 or PAPLA_06220.
- diglyceride (1-18:0, 2-18:1) [endoplasmic reticulum membrane] ⇌ diglyceride (1-18:0, 2-18:1) [mitochondrial membrane]. diglyceride (1-18:0, 2-18:1) transport, ER membrane-mitochondrial membrane, no gene assigned.
- CDP-diacylglycerol (1-18:0, 2-18:2) + glycerol 3-phosphate → 3-(3-sn-phosphatidyl)-sn-glycerol 1-phosphate (1-18:0, 2-18:2) + H+ + CMP in the mitochondrial membrane. phosphatidylglycerolphosphate synthase (1-18:0, 2-18:2), mitochondrial membrane, encoded by PAPLA_03226.
- 3-(3-sn-phosphatidyl)-sn-glycerol 1-phosphate (1-18:0, 2-18:2) + H2O → phosphatidylglycerol (1-18:0, 2-18:2) + phosphate in the mitochondrial membrane. PGP phosphatase (1-18:0, 2-18:2), mitochondrial membrane, encoded by PAPLA_01052.
- phosphatidylglycerol (1-18:0, 2-18:2) + H2O → diglyceride (1-18:0, 2-18:2) + H+ + glycerol 3-phosphate in the mitochondrial membrane. PG phospholipase C (1-18:0, 2-18:2), mitochondrial membrane, encoded by PAPLA_05717 or PAPLA_06220.
- diglyceride (1-18:0, 2-18:2) [endoplasmic reticulum membrane] ⇌ diglyceride (1-18:0, 2-18:2) [mitochondrial membrane]. diglyceride (1-18:0, 2-18:2) transport, ER membrane-mitochondrial membrane, no gene assigned.
- CDP-diacylglycerol (1-18:1, 2-18:1) + glycerol 3-phosphate → 3-(3-sn-phosphatidyl)-sn-glycerol 1-phosphate (1-18:1, 2-18:1) + H+ + CMP in the mitochondrial membrane. phosphatidylglycerolphosphate synthase (1-18:1, 2-18:1), mitochondrial membrane, encoded by PAPLA_03226.
- 3-(3-sn-phosphatidyl)-sn-glycerol 1-phosphate (1-18:1, 2-18:1) + H2O → phosphatidylglycerol (1-18:1, 2-18:1) + phosphate in the mitochondrial membrane. PGP phosphatase (1-18:1, 2-18:1), mitochondrial membrane, encoded by PAPLA_01052.
- phosphatidylglycerol (1-18:1, 2-18:1) + CDP-diacylglycerol (1-16:0, 2-18:1) → cardiolipin (1-16:0, 2-18:1, 3-18:1, 4-18:1) + H+ + CMP in the mitochondrial membrane. CL synthase (1-16:0, 2-18:1, 3-18:1, 4-18:1), mitochondrial membrane, encoded by PAPLA_03081.
- cardiolipin (1-16:0, 2-18:1, 3-18:1, 4-18:1) + H2O → monolysocardiolipin (2-18:1, 3-18:1, 4-18:1) + H+ + palmitate in the mitochondrial membrane. CL (1-16:0, 2-18:1, 3-18:1, 4-18:1) phospholipase (1-position), mitochondrial membrane, no gene assigned.
- cardiolipin (1-16:0, 2-18:1, 3-18:1, 4-18:1) + H2O → oleate + monolysocardiolipin (1-16:0, 2-18:1, 4-18:1) + H+ in the mitochondrial membrane. CL (1-16:0, 2-18:1, 3-18:1, 4-18:1) phospholipase (3-position), mitochondrial membrane, no gene assigned.
- CDP-diacylglycerol (1-18:1, 2-18:1) + phosphatidylglycerol (1-18:1, 2-18:1) → cardiolipin (1-18:1, 2-18:1, 3-18:1, 4-18:1) + H+ + CMP in the mitochondrial membrane. CL synthase (1-18:1, 2-18:1, 3-18:1, 4-18:1), mitochondrial membrane, encoded by PAPLA_03081.
- CDP-diacylglycerol (1-18:1, 2-18:2) + phosphatidylglycerol (1-18:1, 2-18:1) → cardiolipin (1-18:1, 2-18:2, 3-18:1, 4-18:1) + H+ + CMP in the mitochondrial membrane. CL synthase (1-18:1, 2-18:2, 3-18:1, 4-18:1), mitochondrial membrane, encoded by PAPLA_03081.
- cardiolipin (1-18:1, 2-18:2, 3-18:1, 4-18:1) + H2O → monolysocardiolipin (2-18:2, 3-18:1, 4-18:1) + oleate + H+ in the mitochondrial membrane. CL (1-18:1, 2-18:2, 3-18:1, 4-18:1) phospholipase (1-position), mitochondrial membrane, no gene assigned.
- cardiolipin (1-18:1, 2-18:2, 3-18:1, 4-18:1) + H2O → oleate + monolysocardiolipin (1-18:1, 2-18:2, 4-18:1) + H+ in the mitochondrial membrane. CL (1-18:1, 2-18:2, 3-18:1, 4-18:1) phospholipase (3-position), mitochondrial membrane, no gene assigned.
- phosphatidylglycerol (1-18:1, 2-18:1) + H2O → diglyceride (1-18:1, 2-18:1) + H+ + glycerol 3-phosphate in the mitochondrial membrane. PG phospholipase C (1-18:1, 2-18:1), mitochondrial membrane, encoded by PAPLA_05717 or PAPLA_06220.
- CDP-diacylglycerol (1-18:1, 2-18:2) + glycerol 3-phosphate → 3-(3-sn-phosphatidyl)-sn-glycerol 1-phosphate (1-18:1, 2-18:2) + H+ + CMP in the mitochondrial membrane. phosphatidylglycerolphosphate synthase (1-18:1, 2-18:2), mitochondrial membrane, encoded by PAPLA_03226.
- 3-(3-sn-phosphatidyl)-sn-glycerol 1-phosphate (1-18:1, 2-18:2) + H2O → phosphatidylglycerol (1-18:1, 2-18:2) + phosphate in the mitochondrial membrane. PGP phosphatase (1-18:1, 2-18:2), mitochondrial membrane, encoded by PAPLA_01052.
- phosphatidylglycerol (1-18:1, 2-18:2) + CDP-diacylglycerol (1-16:0, 2-18:1) → cardiolipin (1-16:0, 2-18:1, 3-18:1, 4-18:2) + H+ + CMP in the mitochondrial membrane. CL synthase (1-16:0, 2-18:1, 3-18:1, 4-18:2), mitochondrial membrane, encoded by PAPLA_03081.
- cardiolipin (1-16:0, 2-18:1, 3-18:1, 4-18:2) + H2O → monolysocardiolipin (2-18:1, 3-18:1, 4-18:2) + H+ + palmitate in the mitochondrial membrane. CL (1-16:0, 2-18:1, 3-18:1, 4-18:2) phospholipase (1-position), mitochondrial membrane, no gene assigned.
- cardiolipin (1-16:0, 2-18:1, 3-18:1, 4-18:2) + H2O → oleate + monolysocardiolipin (1-16:0, 2-18:1, 4-18:2) + H+ in the mitochondrial membrane. CL (1-16:0, 2-18:1, 3-18:1, 4-18:2) phospholipase (3-position), mitochondrial membrane, no gene assigned.
- CDP-diacylglycerol (1-18:1, 2-18:1) + phosphatidylglycerol (1-18:1, 2-18:2) → cardiolipin (1-18:1, 2-18:1, 3-18:1, 4-18:2) + H+ + CMP in the mitochondrial membrane. CL synthase (1-18:1, 2-18:1, 3-18:1, 4-18:2), mitochondrial membrane, encoded by PAPLA_03081.
- CDP-diacylglycerol (1-18:1, 2-18:2) + phosphatidylglycerol (1-18:1, 2-18:2) → cardiolipin (1-18:1, 2-18:2, 3-18:1, 4-18:2) + H+ + CMP in the mitochondrial membrane. CL synthase (1-18:1, 2-18:2, 3-18:1, 4-18:2), mitochondrial membrane, encoded by PAPLA_03081.
- phosphatidylglycerol (1-18:1, 2-18:2) + H2O → diglyceride (1-18:1, 2-18:2) + H+ + glycerol 3-phosphate in the mitochondrial membrane. PG phospholipase C (1-18:1, 2-18:2), mitochondrial membrane, encoded by PAPLA_05717 or PAPLA_06220.
- phosphatidylglycerol (1-18:1, 2-18:2) [mitochondrial membrane] → 0.28044 C18:2 chain [cytoplasm] + 0.77302 phosphatidylglycerol backbone [mitochondrial membrane] + 0.28246 C18:1 chain [cytoplasm]. phosphatidylglycerol (1-18:1, 2-18:2) [mitochondrial membrane] SLIME rxn, no gene assigned.
- phosphatidylglycerol backbone [mitochondrial membrane] → phosphatidylglycerol backbone [cytoplasm]. phosphatidylglycerol transport, no gene assigned.
- phosphatidylglycerol (1-18:1, 2-18:1) [mitochondrial membrane] → 0.77504 phosphatidylglycerol backbone [mitochondrial membrane] + 0.56492 C18:1 chain [cytoplasm]. phosphatidylglycerol (1-18:1, 2-18:1) [mitochondrial membrane] SLIME rxn, no gene assigned.
- phosphatidylglycerol (1-18:0, 2-18:2) [mitochondrial membrane] → 0.28044 C18:2 chain [cytoplasm] + 0.77504 phosphatidylglycerol backbone [mitochondrial membrane] + 0.28448 C18:0 chain [cytoplasm]. phosphatidylglycerol (1-18:0, 2-18:2) [mitochondrial membrane] SLIME rxn, no gene assigned.
- phosphatidylglycerol (1-18:0, 2-18:1) [mitochondrial membrane] → 0.77706 phosphatidylglycerol backbone [mitochondrial membrane] + 0.28448 C18:0 chain [cytoplasm] + 0.28246 C18:1 chain [cytoplasm]. phosphatidylglycerol (1-18:0, 2-18:1) [mitochondrial membrane] SLIME rxn, no gene assigned.
- diglyceride (1-16:0, 2-18:1) [endoplasmic reticulum membrane] ⇌ diglyceride (1-16:0, 2-18:1) [mitochondrial membrane]. diglyceride (1-16:0, 2-18:1) transport, ER membrane-mitochondrial membrane, no gene assigned.
- phosphatidylglycerol (1-16:0, 2-18:1) [mitochondrial membrane] → 0.749 phosphatidylglycerol backbone [mitochondrial membrane] + 0.25642 C16:0 chain [cytoplasm] + 0.28246 C18:1 chain [cytoplasm]. phosphatidylglycerol (1-16:0, 2-18:1) [mitochondrial membrane] SLIME rxn, no gene assigned.
- phosphatidylglycerol (1-16:0, 2-18:2) [mitochondrial membrane] → 0.28044 C18:2 chain [cytoplasm] + 0.74698 phosphatidylglycerol backbone [mitochondrial membrane] + 0.25642 C16:0 chain [cytoplasm]. phosphatidylglycerol (1-16:0, 2-18:2) [mitochondrial membrane] SLIME rxn, no gene assigned.
- phosphatidate (1-16:0, 2-18:2) [endoplasmic reticulum membrane] ⇌ phosphatidate (1-16:0, 2-18:2) [vacuolar membrane]. phosphatidate (1-16:0, 2-18:2) transport, ER membrane-vacuolar membrane, no gene assigned.
- phosphatidate (1-16:0, 2-18:2) + ATP ⇌ 1,2-diacylglycerol 3-diphosphate (1-16:0, 2-18:2) + ADP in the vacuolar membrane. PA kinase (1-16:0, 2-18:2), vacuolar membrane, no gene assigned.
- 1,2-diacylglycerol 3-diphosphate (1-16:0, 2-18:2) + H2O → phosphatidate (1-16:0, 2-18:2) + phosphate + H+ in the vacuolar membrane. DGPP phosphatase (1-16:0, 2-18:2), vacuolar membrane, encoded by PAPLA_05340.
- phosphatidate (1-16:0, 2-18:2) + H2O → diglyceride (1-16:0, 2-18:2) + phosphate in the vacuolar membrane. PA phosphatase (1-16:0, 2-18:2), vacuolar membrane, encoded by PAPLA_05340.
- diglyceride (1-16:0, 2-18:2) [endoplasmic reticulum membrane] ⇌ diglyceride (1-16:0, 2-18:2) [vacuolar membrane]. diglyceride (1-16:0, 2-18:2) transport, ER membrane-vacuolar membrane, no gene assigned.
- CDP [cytoplasm] ⇌ CDP [endoplasmic reticulum membrane]. CDP transport, cytoplasm-ER membrane, no gene assigned.
- diglyceride (1-16:0, 2-18:2) + oleoyl-CoA → triglyceride (1-16:0, 2-18:2, 3-18:1) + CoA in the endoplasmic reticulum membrane. diacylglycerol acyltransferase (1-16:0, 2-18:2, 3-18:1), endoplasmic reticulum membrane, encoded by PAPLA_05949.
- linoleoyl-CoA + diglyceride (1-16:0, 2-18:2) → triglyceride (1-16:0, 2-18:2, 3-18:2) + CoA in the endoplasmic reticulum membrane. diacylglycerol acyltransferase (1-16:0, 2-18:2, 3-18:2), endoplasmic reticulum membrane, encoded by PAPLA_05949.
- diglyceride (1-16:0, 2-18:2) + CDP-ethanolamine → phosphatidylethanolamine (1-16:0, 2-18:2) + H+ + CMP in the endoplasmic reticulum membrane. ethanolaminephosphotransferase (1-16:0, 2-18:2), endoplasmic reticulum membrane, encoded by PAPLA_02595.
- phosphatidylethanolamine (1-16:0, 2-18:2) + S-adenosyl-L-methionine → phosphatidyl-N-methylethanolamine (1-16:0, 2-18:2) + H+ + S-adenosyl-L-homocysteine in the endoplasmic reticulum membrane. PE methyltransferase (1-16:0, 2-18:2), endoplasmic reticulum membrane, encoded by PAPLA_02901.
- phosphatidyl-N-methylethanolamine (1-16:0, 2-18:2) + S-adenosyl-L-methionine → phosphatidyl-N,N-dimethylethanolamine (1-16:0, 2-18:2) + H+ + S-adenosyl-L-homocysteine in the endoplasmic reticulum membrane. phosphatidyl-N-methylethanolamine methyltransferase (1-16:0, 2-18:2), endoplasmic reticulum membrane, encoded by PAPLA_02901.
- phosphatidyl-N,N-dimethylethanolamine (1-16:0, 2-18:2) + S-adenosyl-L-methionine → phosphatidylcholine (1-16:0, 2-18:2) + H+ + S-adenosyl-L-homocysteine in the endoplasmic reticulum membrane. phosphatidyl-N,N-dimethylethanolamine methyltransferase (1-16:0, 2-18:2), endoplasmic reticulum membrane, encoded by PAPLA_02901.
- phosphatidylethanolamine (1-16:0, 2-18:2) [endoplasmic reticulum membrane] ⇌ phosphatidylethanolamine (1-16:0, 2-18:2) [cell envelope]. phosphatidylethanolamine (1-16:0, 2-18:2) transport, ER membrane-cell envelope, no gene assigned.
- phosphatidylethanolamine (1-16:0, 2-18:2) + H2O → linoleate + 1-acylglycerophosphoethanolamine (16:0) + H+ in the cell envelope. PE phospholipase B (1-16:0, 2-18:2), cell envelope, encoded by PAPLA_05497.
- 1-acylglycerophosphoethanolamine (16:0) + H2O → sn-glycero-3-phosphoethanolamine + H+ + palmitate in the cell envelope. LPE phospholipase B (16:0), cell envelope, encoded by PAPLA_05497.
- phosphatidylethanolamine (1-16:0, 2-18:2) [endoplasmic reticulum membrane] → 0.28044 C18:2 chain [cytoplasm] + 0.71597 phosphatidylethanolamine backbone [cytoplasm] + 0.25642 C16:0 chain [cytoplasm]. phosphatidylethanolamine (1-16:0, 2-18:2) [endoplasmic reticulum membrane] SLIME rxn, no gene assigned.
- phosphatidylethanolamine backbone [endoplasmic reticulum membrane] ⇌ phosphatidylethanolamine backbone [cytoplasm]. phosphatidylethanolamine transport, ER membrane-cytoplasm, no gene assigned.
- phosphatidylethanolamine (1-16:0, 2-18:2) [endoplasmic reticulum membrane] → 0.28044 C18:2 chain [cytoplasm] + 0.71597 phosphatidylethanolamine backbone [cytoplasm] + 0.25642 C16:0 chain [cytoplasm]. phosphatidylethanolamine (1-16:0, 2-18:2) [endoplasmic reticulum membrane] SLIME rxn, no gene assigned.
- diglyceride (1-16:0, 2-18:2) [endoplasmic reticulum membrane] ⇌ diglyceride (1-16:0, 2-18:2) [cytoplasm]. diglyceride (1-16:0, 2-18:2) transport, ER membrane-cytoplasm, no gene assigned.
- diglyceride (1-16:0, 2-18:2) [endoplasmic reticulum membrane] → 0.28044 C18:2 chain [cytoplasm] + 0.59292 diglyceride backbone [endoplasmic reticulum membrane] + 0.25642 C16:0 chain [cytoplasm]. diglyceride (1-16:0, 2-18:2) [endoplasmic reticulum membrane] SLIME rxn, no gene assigned.
- diglyceride backbone [endoplasmic reticulum membrane] → diglyceride backbone [cytoplasm]. diglyceride transport, no gene assigned.
- diglyceride (1-16:0, 2-18:2) [endoplasmic reticulum membrane] → 0.28044 C18:2 chain [cytoplasm] + 0.59292 diglyceride backbone [endoplasmic reticulum membrane] + 0.25642 C16:0 chain [cytoplasm]. diglyceride (1-16:0, 2-18:2) [endoplasmic reticulum membrane] SLIME rxn, no gene assigned.
- linoleoyl-CoA + diglyceride (1-16:0, 2-18:1) → triglyceride (1-16:0, 2-18:1, 3-18:2) + CoA in the endoplasmic reticulum membrane. diacylglycerol acyltransferase (1-16:0, 2-18:1, 3-18:2), endoplasmic reticulum membrane, encoded by PAPLA_05949.
- linoleoyl-CoA + diglyceride (1-18:0, 2-18:1) → triglyceride (1-18:0, 2-18:1, 3-18:2) + CoA in the endoplasmic reticulum membrane. diacylglycerol acyltransferase (1-18:0, 2-18:1, 3-18:2), endoplasmic reticulum membrane, encoded by PAPLA_05949.
- triglyceride (1-18:0, 2-18:1, 3-18:2) [endoplasmic reticulum membrane] → 0.28044 C18:2 chain [cytoplasm] + 0.88543 triglyceride backbone [cytoplasm] + 0.28448 C18:0 chain [cytoplasm] + 0.28246 C18:1 chain [cytoplasm]. triglyceride (1-18:0, 2-18:1, 3-18:2) [endoplasmic reticulum membrane] SLIME rxn, no gene assigned.
- linoleoyl-CoA + diglyceride (1-18:0, 2-18:2) → triglyceride (1-18:0, 2-18:2, 3-18:2) + CoA in the endoplasmic reticulum membrane. diacylglycerol acyltransferase (1-18:0, 2-18:2, 3-18:2), endoplasmic reticulum membrane, encoded by PAPLA_05949.
- triglyceride (1-18:0, 2-18:2, 3-18:2) [endoplasmic reticulum membrane] → 0.56088 C18:2 chain [cytoplasm] + 0.88341 triglyceride backbone [cytoplasm] + 0.28448 C18:0 chain [cytoplasm]. triglyceride (1-18:0, 2-18:2, 3-18:2) [endoplasmic reticulum membrane] SLIME rxn, no gene assigned.
- linoleoyl-CoA + diglyceride (1-18:1, 2-18:1) → triglyceride (1-18:1, 2-18:1, 3-18:2) + CoA in the endoplasmic reticulum membrane. diacylglycerol acyltransferase (1-18:1, 2-18:1, 3-18:2), endoplasmic reticulum membrane, encoded by PAPLA_05949.
- linoleoyl-CoA + diglyceride (1-18:1, 2-18:2) → triglyceride (1-18:1, 2-18:2, 3-18:2) + CoA in the endoplasmic reticulum membrane. diacylglycerol acyltransferase (1-18:1, 2-18:2, 3-18:2), endoplasmic reticulum membrane, encoded by PAPLA_05949.
- H2O + 1-acylglycerophosphocholine (18:0) → H+ + stearate + sn-glycero-3-phosphocholine in the endoplasmic reticulum membrane. LPC phospholipase B (18:0), endoplasmic reticulum membrane, encoded by PAPLA_03331 or PAPLA_03332.
- 1-acylglycerophosphocholine (18:0) [endoplasmic reticulum membrane] ⇌ 1-acylglycerophosphocholine (18:0) [lipid particle]. 1-acylglycerophosphocholine (18:0) transport, ER membrane-lipid particle, no gene assigned.
- phosphatidylcholine (1-18:0, 2-18:2) [endoplasmic reticulum membrane] ⇌ phosphatidylcholine (1-18:0, 2-18:2) [cell envelope]. phosphatidylcholine (1-18:0, 2-18:2) transport, ER membrane-cell envelope, no gene assigned.
- phosphatidylcholine (1-18:0, 2-18:2) + H2O → linoleate + 1-acylglycerophosphocholine (18:0) + H+ in the cell envelope. PC phospholipase B (1-18:0, 2-18:2), cell envelope, encoded by PAPLA_05497.
- 1-acylglycerophosphocholine (18:0) + H2O → H+ + sn-glycero-3-phosphocholine + stearate in the cell envelope. LPC phospholipase B (18:0), cell envelope, encoded by PAPLA_05497.
- phosphatidylcholine (1-18:0, 2-18:2) + H2O → phosphatidate (1-18:0, 2-18:2) + choline + H+ in the cell envelope. PC phospholipase D (1-18:0, 2-18:2), cell envelope, encoded by PAPLA_05089 or PAPLA_05090 or PAPLA_05214.
- phosphatidate (1-18:0, 2-18:2) [endoplasmic reticulum membrane] ⇌ phosphatidate (1-18:0, 2-18:2) [cell envelope]. phosphatidate (1-18:0, 2-18:2) transport, ER membrane-cell envelope, no gene assigned.
- phosphatidylcholine (1-18:0, 2-18:2) [endoplasmic reticulum membrane] ⇌ phosphatidylcholine (1-18:0, 2-18:2) [lipid particle]. phosphatidylcholine (1-18:0, 2-18:2) transport, ER membrane-lipid particle, no gene assigned.
- phosphatidylcholine (1-18:0, 2-18:2) [endoplasmic reticulum membrane] ⇌ phosphatidylcholine (1-18:0, 2-18:2) [mitochondrial membrane]. phosphatidylcholine (1-18:0, 2-18:2) transport, ER membrane-mitochondrial membrane, no gene assigned.
- phosphatidylcholine (1-18:0, 2-18:2) [endoplasmic reticulum membrane] → 0.28044 C18:2 chain [cytoplasm] + 0.77011 phosphatidylcholine backbone [cytoplasm] + 0.28448 C18:0 chain [cytoplasm]. phosphatidylcholine (1-18:0, 2-18:2) [endoplasmic reticulum membrane] SLIME rxn, no gene assigned.
- phosphatidylcholine (1-18:0, 2-18:2) [endoplasmic reticulum membrane] → 0.28044 C18:2 chain [cytoplasm] + 0.77011 phosphatidylcholine backbone [cytoplasm] + 0.28448 C18:0 chain [cytoplasm]. phosphatidylcholine (1-18:0, 2-18:2) [endoplasmic reticulum membrane] SLIME rxn, no gene assigned.
- diglyceride (1-18:0, 2-18:2) + CTP → phosphatidate (1-18:0, 2-18:2) + H+ + CDP in the endoplasmic reticulum membrane. DAG kinase (1-18:0, 2-18:2), endoplasmic reticulum membrane, encoded by PAPLA_05258.
- phosphatidate (1-18:0, 2-18:2) [endoplasmic reticulum membrane] ⇌ phosphatidate (1-18:0, 2-18:2) [Golgi membrane]. phosphatidate (1-18:0, 2-18:2) transport, ER membrane-Golgi membrane, no gene assigned.
- phosphatidate (1-18:0, 2-18:2) [endoplasmic reticulum membrane] ⇌ phosphatidate (1-18:0, 2-18:2) [mitochondrial membrane]. phosphatidate (1-18:0, 2-18:2) transport, ER membrane-mitochondrial membrane, no gene assigned.
- phosphatidate (1-18:0, 2-18:2) + CTP + H+ ⇌ CDP-diacylglycerol (1-18:0, 2-18:2) + diphosphate in the mitochondrial membrane. CDP-diacylglycerol synthase (1-18:0, 2-18:2), mitochondrial membrane, encoded by PAPLA_02551.
- phosphatidate (1-18:0, 2-18:2) [endoplasmic reticulum membrane] ⇌ phosphatidate (1-18:0, 2-18:2) [vacuolar membrane]. phosphatidate (1-18:0, 2-18:2) transport, ER membrane-vacuolar membrane, no gene assigned.
- phosphatidate (1-18:0, 2-18:2) + ATP ⇌ 1,2-diacylglycerol 3-diphosphate (1-18:0, 2-18:2) + ADP in the vacuolar membrane. PA kinase (1-18:0, 2-18:2), vacuolar membrane, no gene assigned.
- 1,2-diacylglycerol 3-diphosphate (1-18:0, 2-18:2) + H2O → phosphatidate (1-18:0, 2-18:2) + phosphate + H+ in the vacuolar membrane. DGPP phosphatase (1-18:0, 2-18:2), vacuolar membrane, encoded by PAPLA_05340.
- phosphatidate (1-18:0, 2-18:2) + H2O → diglyceride (1-18:0, 2-18:2) + phosphate in the vacuolar membrane. PA phosphatase (1-18:0, 2-18:2), vacuolar membrane, encoded by PAPLA_05340.
- diglyceride (1-18:0, 2-18:2) [endoplasmic reticulum membrane] ⇌ diglyceride (1-18:0, 2-18:2) [vacuolar membrane]. diglyceride (1-18:0, 2-18:2) transport, ER membrane-vacuolar membrane, no gene assigned.
- diglyceride (1-18:0, 2-18:2) + oleoyl-CoA → triglyceride (1-18:0, 2-18:2, 3-18:1) + CoA in the endoplasmic reticulum membrane. diacylglycerol acyltransferase (1-18:0, 2-18:2, 3-18:1), endoplasmic reticulum membrane, encoded by PAPLA_05949.
- triglyceride (1-18:0, 2-18:2, 3-18:1) [endoplasmic reticulum membrane] → 0.28044 C18:2 chain [cytoplasm] + 0.88543 triglyceride backbone [cytoplasm] + 0.28448 C18:0 chain [cytoplasm] + 0.28246 C18:1 chain [cytoplasm]. triglyceride (1-18:0, 2-18:2, 3-18:1) [endoplasmic reticulum membrane] SLIME rxn, no gene assigned.
- triglyceride (1-18:0, 2-18:2, 3-18:1) [endoplasmic reticulum membrane] → 0.28044 C18:2 chain [cytoplasm] + 0.88543 triglyceride backbone [cytoplasm] + 0.28448 C18:0 chain [cytoplasm] + 0.28246 C18:1 chain [cytoplasm]. triglyceride (1-18:0, 2-18:2, 3-18:1) [endoplasmic reticulum membrane] SLIME rxn, no gene assigned.
- diglyceride (1-18:0, 2-18:2) + CDP-ethanolamine → phosphatidylethanolamine (1-18:0, 2-18:2) + H+ + CMP in the endoplasmic reticulum membrane. ethanolaminephosphotransferase (1-18:0, 2-18:2), endoplasmic reticulum membrane, encoded by PAPLA_02595.
- phosphatidylethanolamine (1-18:0, 2-18:2) + S-adenosyl-L-methionine → phosphatidyl-N-methylethanolamine (1-18:0, 2-18:2) + H+ + S-adenosyl-L-homocysteine in the endoplasmic reticulum membrane. PE methyltransferase (1-18:0, 2-18:2), endoplasmic reticulum membrane, encoded by PAPLA_02901.
- phosphatidyl-N-methylethanolamine (1-18:0, 2-18:2) + S-adenosyl-L-methionine → phosphatidyl-N,N-dimethylethanolamine (1-18:0, 2-18:2) + H+ + S-adenosyl-L-homocysteine in the endoplasmic reticulum membrane. phosphatidyl-N-methylethanolamine methyltransferase (1-18:0, 2-18:2), endoplasmic reticulum membrane, encoded by PAPLA_02901.
- phosphatidyl-N,N-dimethylethanolamine (1-18:0, 2-18:2) + S-adenosyl-L-methionine → phosphatidylcholine (1-18:0, 2-18:2) + H+ + S-adenosyl-L-homocysteine in the endoplasmic reticulum membrane. phosphatidyl-N,N-dimethylethanolamine methyltransferase (1-18:0, 2-18:2), endoplasmic reticulum membrane, encoded by PAPLA_02901.
- phosphatidylethanolamine (1-18:0, 2-18:2) [endoplasmic reticulum membrane] ⇌ phosphatidylethanolamine (1-18:0, 2-18:2) [cell envelope]. phosphatidylethanolamine (1-18:0, 2-18:2) transport, ER membrane-cell envelope, no gene assigned.
- phosphatidylethanolamine (1-18:0, 2-18:2) + H2O → linoleate + 1-acylglycerophosphoethanolamine (18:0) + H+ in the cell envelope. PE phospholipase B (1-18:0, 2-18:2), cell envelope, encoded by PAPLA_05497.
- 1-acylglycerophosphoethanolamine (18:0) + H2O → sn-glycero-3-phosphoethanolamine + H+ + stearate in the cell envelope. LPE phospholipase B (18:0), cell envelope, encoded by PAPLA_05497.
- phosphatidylethanolamine (1-18:0, 2-18:2) [endoplasmic reticulum membrane] → 0.28044 C18:2 chain [cytoplasm] + 0.74403 phosphatidylethanolamine backbone [cytoplasm] + 0.28448 C18:0 chain [cytoplasm]. phosphatidylethanolamine (1-18:0, 2-18:2) [endoplasmic reticulum membrane] SLIME rxn, no gene assigned.
- phosphatidylethanolamine (1-18:0, 2-18:2) [endoplasmic reticulum membrane] → 0.28044 C18:2 chain [cytoplasm] + 0.74403 phosphatidylethanolamine backbone [cytoplasm] + 0.28448 C18:0 chain [cytoplasm]. phosphatidylethanolamine (1-18:0, 2-18:2) [endoplasmic reticulum membrane] SLIME rxn, no gene assigned.
- diglyceride (1-18:0, 2-18:2) [endoplasmic reticulum membrane] ⇌ diglyceride (1-18:0, 2-18:2) [cytoplasm]. diglyceride (1-18:0, 2-18:2) transport, ER membrane-cytoplasm, no gene assigned.
- diglyceride (1-18:0, 2-18:2) [endoplasmic reticulum membrane] → 0.28044 C18:2 chain [cytoplasm] + 0.62098 diglyceride backbone [endoplasmic reticulum membrane] + 0.28448 C18:0 chain [cytoplasm]. diglyceride (1-18:0, 2-18:2) [endoplasmic reticulum membrane] SLIME rxn, no gene assigned.
- diglyceride (1-18:0, 2-18:2) [endoplasmic reticulum membrane] → 0.28044 C18:2 chain [cytoplasm] + 0.62098 diglyceride backbone [endoplasmic reticulum membrane] + 0.28448 C18:0 chain [cytoplasm]. diglyceride (1-18:0, 2-18:2) [endoplasmic reticulum membrane] SLIME rxn, no gene assigned.
- 1-acyl-sn-glycerol 3-phosphate (18:0) [endoplasmic reticulum membrane] ⇌ 1-acyl-sn-glycerol 3-phosphate (18:0) [vacuolar membrane]. 1-acyl-sn-glycerol 3-phosphate (18:0) transport, ER membrane-vacuolar membrane, no gene assigned.
- H2O + 1-acyl-sn-glycerol 3-phosphate (18:0) → phosphate + 1-monoglyceride (18:0) in the vacuolar membrane. lysoPA phosphatase (18:0), vacuolar membrane, encoded by PAPLA_05340.
- 1-monoglyceride (18:0) [endoplasmic reticulum membrane] ⇌ 1-monoglyceride (18:0) [vacuolar membrane]. 1-monoglyceride (18:0) transport, ER membrane-vacuolar membrane, no gene assigned.
- stearoyl-CoA + glycerol 3-phosphate → CoA + 1-acyl-sn-glycerol 3-phosphate (18:0) in the endoplasmic reticulum membrane. glycerol-3-phosphate acyltransferase (18:0), endoplasmic reticulum membrane, encoded by PAPLA_02784.
- stearoyl-CoA + sn-2-acyl-1-lysophosphatidylinositol (18:1) ⇌ 1-phosphatidyl-1D-myo-inositol (1-18:0, 18:1) + CoA in the endoplasmic reticulum membrane. lysoPI acyltransferase (1-18:0, 2-18:1), endoplasmic reticulum membrane, encoded by PAPLA_03755.
- sn-2-acyl-1-lysophosphatidylinositol (18:2) + stearoyl-CoA ⇌ 1-phosphatidyl-1D-myo-inositol (1-18:0, 18:2) + CoA in the endoplasmic reticulum membrane. lysoPI acyltransferase (1-18:0, 2-18:2), endoplasmic reticulum membrane, encoded by PAPLA_03755.
- stearate [cytoplasm] ⇌ stearate [lipid particle]. octadecanoate (n-C18:0) transport, cytoplasm-lipid particle, no gene assigned.
- CoA + ATP + stearate → diphosphate + AMP + stearoyl-CoA in the lipid particle. fatty-acid--CoA ligase (stearate), lipid particle, encoded by PAPLA_01188 or PAPLA_04263.
- stearoyl-CoA [cytoplasm] ⇌ stearoyl-CoA [lipid particle]. stearoyl-CoA transport, cytoplasm-lipid particle, no gene assigned.
- dihydroxyacetone phosphate + stearoyl-CoA → acylglycerone phosphate (18:0) + CoA in the lipid particle. dihydroxyacetone phosphate acyltransferase (18:0), lipid particle, no gene assigned.
- acylglycerone phosphate (18:0) + H+ + NADPH → 1-acyl-sn-glycerol 3-phosphate (18:0) + NADP(+) in the lipid particle. acyl dhap reductase (18:0), lipid particle, no gene assigned.
- glycerol 3-phosphate + stearoyl-CoA → CoA + 1-acyl-sn-glycerol 3-phosphate (18:0) in the lipid particle. glycerol-3-phosphate acyltransferase (18:0), lipid particle, no gene assigned.
- stearate [mitochondrial membrane] ⇌ stearate [cytoplasm]. stearate transport, mitochondrial membrane-cytoplasm, no gene assigned.
- stearate → 0.28549 fatty acid backbone + 0.28448 C18:0 chain in the cytoplasm. stearate [cytoplasmcell envelope] SLIME rxn, no gene assigned.
- 1-phosphatidyl-1D-myo-inositol 4-phosphate (1-18:0, 2-18:1) [cell envelope] ⇌ 1-phosphatidyl-1D-myo-inositol 4-phosphate (1-18:0, 2-18:1) [cytoplasm]. 1-phosphatidyl-1D-myo-inositol 4-phosphate (1-18:0, 2-18:1) transport, cell envelope-cytoplasm, no gene assigned.
- 1-phosphatidyl-1D-myo-inositol 4-phosphate (1-18:0, 2-18:1) [cell envelope] ⇌ 1-phosphatidyl-1D-myo-inositol 4-phosphate (1-18:0, 2-18:1) [endoplasmic reticulum membrane]. 1-phosphatidyl-1D-myo-inositol 4-phosphate (1-18:0, 2-18:1) transport, cell envelope-endoplasmic reticulum membrane, no gene assigned.
- H2O + 1-phosphatidyl-1D-myo-inositol 4-phosphate (1-18:0, 2-18:1) → phosphate + 1-phosphatidyl-1D-myo-inositol (1-18:0, 2-18:1) in the endoplasmic reticulum membrane. PI 4-P phosphatase (1-18:0, 2-18:1), endoplasmic reticulum membrane, encoded by PAPLA_00633 or PAPLA_05592.
- 1-phosphatidyl-1D-myo-inositol (1-18:0, 2-18:1) [endoplasmic reticulum membrane] ⇌ 1-phosphatidyl-1D-myo-inositol (1-18:0, 2-18:1) [Golgi membrane]. 1-phosphatidyl-1D-myo-inositol (1-18:0, 2-18:1) transport, ER membrane-Golgi membrane, no gene assigned.
- ceramide-1 (C24) [Golgi] + 1-phosphatidyl-1D-myo-inositol (1-18:0, 2-18:1) [Golgi membrane] → inositol-P-ceramide A (C24) [Golgi] + diglyceride (1-18:0, 2-18:1) [Golgi membrane]. IPC synthase (PI (1-18:0, 2-18:1) ceramide-1 (C24)), encoded by PAPLA_04603 and PAPLA_04219.
- diglyceride (1-18:0, 2-18:1) [endoplasmic reticulum membrane] ⇌ diglyceride (1-18:0, 2-18:1) [Golgi membrane]. diglyceride (1-18:0, 2-18:1) transport, ER membrane-Golgi membrane, no gene assigned.
- ceramide-1 (C26) [Golgi] + 1-phosphatidyl-1D-myo-inositol (1-18:0, 2-18:1) [Golgi membrane] → inositol-P-ceramide A (C26) [Golgi] + diglyceride (1-18:0, 2-18:1) [Golgi membrane]. IPC synthase (PI (1-18:0, 2-18:1) ceramide-1 (C26)), encoded by PAPLA_04603 and PAPLA_04219.
- ATP + 1-phosphatidyl-1D-myo-inositol (1-18:0, 2-18:1) → H+ + ADP + 1-phosphatidyl-1D-myo-inositol 4-phosphate (1-18:0, 2-18:1) in the Golgi membrane. phosphatidylinositol 4-kinase (1-18:0, 2-18:1), Golgi membrane, encoded by (PAPLA_00428 and PAPLA_02367) or PAPLA_02367.
- H2O + 1-phosphatidyl-1D-myo-inositol 4-phosphate (1-18:0, 2-18:1) → phosphate + 1-phosphatidyl-1D-myo-inositol (1-18:0, 2-18:1) in the Golgi membrane. PI 4-P phosphatase (1-18:0, 2-18:1), Golgi membrane, encoded by PAPLA_00633 or PAPLA_05592.
- 1-phosphatidyl-1D-myo-inositol (1-18:0, 2-18:1) [endoplasmic reticulum membrane] ⇌ 1-phosphatidyl-1D-myo-inositol (1-18:0, 2-18:1) [nucleus]. 1-phosphatidyl-1D-myo-inositol (1-18:0, 2-18:1) transport, ER membrane-nucleus, no gene assigned.
- ATP + 1-phosphatidyl-1D-myo-inositol (1-18:0, 2-18:1) → ADP + H+ + 1-phosphatidyl-1D-myo-inositol 4-phosphate (1-18:0, 2-18:1) in the nucleus. phosphatidylinositol 4-kinase (1-18:0, 2-18:1), nucleus, encoded by PAPLA_02367.
- ATP + 1-phosphatidyl-1D-myo-inositol 4-phosphate (1-18:0, 2-18:1) → ADP + H+ + 1-phosphatidyl-1D-myo-inositol 4,5-bisphosphate (1-18:0, 2-18:1) in the nucleus. PI 4-P 5-kinase (1-18:0, 2-18:1), nucleus, encoded by PAPLA_01574.
- H2O + 1-phosphatidyl-1D-myo-inositol 4,5-bisphosphate (1-18:0, 2-18:1) → 1D-myo-inositol 1,4,5-trisphosphate + H+ + diglyceride (1-18:0, 2-18:1) in the nucleus. PI 4,5-P2 phospholipase C (1-18:0, 2-18:1), nucleus, encoded by PAPLA_03893.
- diglyceride (1-18:0, 2-18:1) [endoplasmic reticulum membrane] ⇌ diglyceride (1-18:0, 2-18:1) [nucleus]. diglyceride (1-18:0, 2-18:1) transport, ER membrane-nucleus, no gene assigned.
- 1-phosphatidyl-1D-myo-inositol 4,5-bisphosphate (1-18:0, 2-18:1) [cytoplasm] ⇌ 1-phosphatidyl-1D-myo-inositol 4,5-bisphosphate (1-18:0, 2-18:1) [nucleus]. 1-phosphatidyl-1D-myo-inositol 4,5-bisphosphate (1-18:0, 2-18:1) transport, cytoplasm-nucleus, no gene assigned.
- 1-phosphatidyl-1D-myo-inositol (1-18:0, 2-18:1) [endoplasmic reticulum membrane] ⇌ 1-phosphatidyl-1D-myo-inositol (1-18:0, 2-18:1) [vacuolar membrane]. 1-phosphatidyl-1D-myo-inositol (1-18:0, 2-18:1) transport, ER membrane-vacuolar membrane, no gene assigned.
- ATP + 1-phosphatidyl-1D-myo-inositol (1-18:0, 2-18:1) → H+ + ADP + 1-phosphatidyl-1D-myo-inositol 3-phosphate (1-18:0, 2-18:1) in the vacuolar membrane. phosphatidylinositol 3-kinase (1-18:0, 2-18:1), vacuolar membrane, encoded by PAPLA_02262 and PAPLA_03964.
- ATP + 1-phosphatidyl-1D-myo-inositol 3-phosphate (1-18:0, 2-18:1) → H+ + ADP + 1-phosphatidyl-1D-myo-inositol 3,5-bisphosphate (1-18:0, 2-18:1) in the vacuolar membrane. PI 3-P 5-kinase (1-18:0, 2-18:1), vacuolar membrane, encoded by PAPLA_02729 or PAPLA_03129.
- H2O + 1-phosphatidyl-1D-myo-inositol 3,5-bisphosphate (1-18:0, 2-18:1) → phosphate + 1-phosphatidyl-1D-myo-inositol 3-phosphate (1-18:0, 2-18:1) in the vacuolar membrane. PI 3,5-P2 phosphatase (1-18:0, 2-18:1), vacuolar membrane, encoded by (PAPLA_03369 and PAPLA_05592) or (PAPLA_03369 and PAPLA_00633).
- 1-phosphatidyl-1D-myo-inositol 3-phosphate (1-18:0, 2-18:1) [vacuolar membrane] ⇌ 1-phosphatidyl-1D-myo-inositol 3-phosphate (1-18:0, 2-18:1) [endoplasmic reticulum membrane]. 1-phosphatidyl-1D-myo-inositol 3-phosphate (1-18:0, 2-18:1) transport, vacuolar membrane-endoplasmic reticulum membrane, no gene assigned.
- 1-phosphatidyl-1D-myo-inositol 3-phosphate (1-18:0, 2-18:1) [vacuolar membrane] ⇌ 1-phosphatidyl-1D-myo-inositol 3-phosphate (1-18:0, 2-18:1) [Golgi membrane]. 1-phosphatidyl-1D-myo-inositol 3-phosphate (1-18:0, 2-18:1) transport, vacuolar membrane-Golgi membrane, no gene assigned.
- H2O + 1-phosphatidyl-1D-myo-inositol 3-phosphate (1-18:0, 2-18:1) → phosphate + 1-phosphatidyl-1D-myo-inositol (1-18:0, 2-18:1) in the Golgi membrane. PI 3-P phosphatase (1-18:0, 2-18:1), Golgi membrane, encoded by PAPLA_05592.
- 1-phosphatidyl-1D-myo-inositol 3,5-bisphosphate (1-18:0, 2-18:1) [vacuolar membrane] ⇌ 1-phosphatidyl-1D-myo-inositol 3,5-bisphosphate (1-18:0, 2-18:1) [cytoplasm]. 1-phosphatidyl-1D-myo-inositol 3,5-bisphosphate (1-18:0, 2-18:1) transport, vacuolar membrane-cytoplasm, no gene assigned.
- 1-phosphatidyl-1D-myo-inositol 3,5-bisphosphate (1-18:0, 2-18:1) [vacuolar membrane] ⇌ 1-phosphatidyl-1D-myo-inositol 3,5-bisphosphate (1-18:0, 2-18:1) [cell envelope]. 1-phosphatidyl-1D-myo-inositol 3,5-bisphosphate (1-18:0, 2-18:1) transport, vacuolar membrane-cell envelope, no gene assigned.
- H2O + 1-phosphatidyl-1D-myo-inositol 3,5-bisphosphate (1-18:0, 2-18:1) → phosphate + 1-phosphatidyl-1D-myo-inositol 3-phosphate (1-18:0, 2-18:1) in the cell envelope. PI 3,5-P2 phosphatase (1-18:0, 2-18:1), cell envelope, encoded by PAPLA_00633.
- H2O + 1-phosphatidyl-1D-myo-inositol 3-phosphate (1-18:0, 2-18:1) → 1-phosphatidyl-1D-myo-inositol (1-18:0, 2-18:1) + phosphate in the cell envelope. PI 3-P phosphatase (1-18:0, 2-18:1), cell envelope, encoded by PAPLA_00633.
- ATP + 1-phosphatidyl-1D-myo-inositol (1-18:0, 2-18:1) → 1-phosphatidyl-1D-myo-inositol 4-phosphate (1-18:0, 2-18:1) + H+ + ADP in the vacuolar membrane. phosphatidylinositol 4-kinase (1-18:0, 2-18:1), vacuolar membrane, no gene assigned.
- 1-phosphatidyl-1D-myo-inositol (1-18:0, 2-18:1) [endoplasmic reticulum membrane] → 0.86512 1-phosphatidyl-1D-myo-inositol backbone [cytoplasm] + 0.28448 C18:0 chain [cytoplasm] + 0.28246 C18:1 chain [cytoplasm]. 1-phosphatidyl-1D-myo-inositol (1-18:0, 2-18:1) [endoplasmic reticulum membrane] SLIME rxn, no gene assigned.
- 1-phosphatidyl-1D-myo-inositol 4,5-bisphosphate (1-18:0, 2-18:1) [cytoplasm] ⇌ 1-phosphatidyl-1D-myo-inositol 4,5-bisphosphate (1-18:0, 2-18:1) [cell envelope]. 1-phosphatidyl-1D-myo-inositol 4,5-bisphosphate (1-18:0, 2-18:1) transport, cytoplasm-cell envelope, no gene assigned.
- CDP-diacylglycerol (1-18:0, 2-18:1) + L-serine → H+ + CMP + phosphatidyl-L-serine (1-18:0, 2-18:1) in the endoplasmic reticulum membrane. PS synthase (1-18:0, 2-18:1), endoplasmic reticulum membrane, encoded by PAPLA_00682.
- phosphatidyl-L-serine (1-18:0, 2-18:1) [endoplasmic reticulum membrane] ⇌ phosphatidyl-L-serine (1-18:0, 2-18:1) [cell envelope]. phosphatidyl-L-serine (1-18:0, 2-18:1) transport, ER membrane-cell envelope, no gene assigned.
- H2O + phosphatidyl-L-serine (1-18:0, 2-18:1) → 1-acylglycerophosphoserine (18:0) + H+ + oleate in the cell envelope. PS phospholipase B (1-18:0, 2-18:1), cell envelope, encoded by PAPLA_05497.
- phosphatidyl-L-serine (1-18:0, 2-18:1) [endoplasmic reticulum membrane] ⇌ phosphatidyl-L-serine (1-18:0, 2-18:1) [mitochondrial membrane]. phosphatidyl-L-serine (1-18:0, 2-18:1) transport, ER membrane-mitochondrial membrane, no gene assigned.
- H+ + phosphatidyl-L-serine (1-18:0, 2-18:1) → CO2 + phosphatidylethanolamine (1-18:0, 2-18:1) in the mitochondrial membrane. PS decarboxylase (1-18:0, 2-18:1), mitochondrial membrane, encoded by PAPLA_00279.
- phosphatidylethanolamine (1-18:0, 2-18:1) [endoplasmic reticulum membrane] ⇌ phosphatidylethanolamine (1-18:0, 2-18:1) [mitochondrial membrane]. phosphatidylethanolamine (1-18:0, 2-18:1) transport, ER membrane-mitochondrial membrane, no gene assigned.